Stavudine
Homo sapiens, Comparative Toxicogenomics Database, MeSH D018119

Stavudine results in increased expression of protein:
- CCL2, IL1B, IL6, TNF (PMID 17668557)
- SIRT3 (PMID 27041070)
- TYMP (PMID 16457948)

Stavudine results in decreased expression of protein:
- ADIPOQ, LEP (PMID 17668557)
- BCL2 (PMID 9007205)

Stavudine results in decreased expression of mRNA:
- PPARG, UCP2, UCP3 (PMID 14518702)

Stavudine affects the expression of protein:
- HSPD1, LONP1 (PMID 27041070)

Stavudine results in increased expression of mRNA:
- ABCB1 (PMID 18310046)

Stavudine binds to protein:
- ALB (PMID 15814459)

Stavudine results in decreased phosphorylation of protein:
- MAPK8 (PMID 27041070)

Stavudine results in increased expression of:
- UCP1 (PMID 16038477)

Interactions in context:
- HFE gene SNP affects the susceptibility to [Didanosine co-treated with Stavudine] (PMID 16847405)
- SLC25A19 protein affects the susceptibility to [Stavudine co-treated with Lamivudine co-treated with Indinavir] (PMID 15951836)
- SLC29A3 protein affects the transport of Stavudine (PMID 19164483)

Effects on cell and tissue processes:
- Stavudine results in increased apoptotic DNA fragmentation, in Lymphocytes, Cell Line, Tumor (PMID 9007205)
- Stavudine results in increased apoptotic process, in Lymphocytes, Cell Line, Tumor (PMID 9007205)
- Thymidine inhibits the reaction [Stavudine results in increased apoptotic process], in Lymphocytes, Cell Line, Tumor (PMID 9007205)
- Stavudine results in increased detection of oxidative stress, in Hep G2 Cells (PMID 27041070)
- Stavudine results in decreased oxidative phosphorylation, in Liver (PMID 15507236)
